mmu-miR-680
Mus musculus, miRTarBase

Content: experimentally tested microRNA to target interactions; genes are those of the organism named

Repressed targets with strong evidence (2):
- Ctnnb1 (catenin beta 1): Immunohistochemistry, Luciferase reporter assay, qRT-PCR, Western blot (site ATACAATGCTTCAACAGATGCGG); PMID 24594381
- Vcan (versican): Immunohistochemistry, Luciferase reporter assay, qRT-PCR, Western blot (site CACCTATCTCAGCCATAGGTGCAG, CACCTATCTCAGCCATAGGACGAG); PMID 24594381

Weak evidence from HITS-CLIP, PMID 21258322 (4):
Cd59a, Cldn19, Rnase4, Slc17a5
